Increased, Leutinizing hormone (LH)
Key event 791, AOP-Wiki

Level of organisation: Tissue
Organ: serum
Component: object Luteinizing hormone (CHEBI:81568), action increased
Upstream events: Decrease, circulating testosterone levels
Downstream events: Increase, Hyperplasia (Leydig cells)

Part of:
- Inhibition of 5α-reductase leading to Leydig cell tumors (in rat) (AOP 120, as key event)